Coronavirus RNA-Processing Enzymes in Innate Immune Evasion
The Role of Coronavirus RNA-Processing Enzymes in Innate Immune Evasion. Georgia Mandilara, et al. Life (Basel). 2021 Jun;11(6):571. PMC8235370, F1

Innate immune evasion by coronaviruses. Upon viral RNA sensing, the expression of type I and III interferons (IFNs) is activated. IFNs are secreted in an autocrine and paracrine manner to induce the expression of interferon-stimulated genes (ISGs) through the STAT1/2 signaling pathway. RNA-processing enzymes Nsp15 and Nsp16 are essential for the escape from viral RNA sensing, while other expressed non-structural or accessory proteins inhibit the STAT1/2 pathway. The regions encoding for the NSP15 and NSP16 proteins are highlighted with black color and their 3D structures are displayed in cartoon representation based on PDB files 6WXC and 6WVN respectively.

Text mining of the figure suggests these Homo sapiens genes: STAT1, STAT2, IRF9
Text mining of the figure suggests these Mus musculus genes: Stat1, Stat2, Irf9, Em
